Apiole
KEGG compound C10429

## Properties
Formula: C12H14O4
Exact mass: 222.0892
Mol weight: 222.24

## Cross-references
CAS: 523-80-8
PubChem: 12614
KNApSAcK: C00002714
NIKKAJI: J6.635D
